Transcription factor: ZNF354C (zinc finger protein 354C)
Species: Homo sapiens
Database: CollecTRI
Content: signed transcription factor to target gene interactions collected from curated and text-mined resources

Targets with no sign in the literature, counted as activated by default (28):
- ABCB1 (ATP binding cassette subfamily B member 1): ExTRI; PMID 10392899
- AMER1 (APC membrane recruitment protein 1): ExTRI; PMID 19416806
- AMH (anti-Mullerian hormone): ExTRI; PMID 10741423
- BCHE (butyrylcholinesterase): ExTRI; PMID 19641012
- BIN1 (bridging integrator 1): ExTRI; PMID 21447800
- BMP2 (bone morphogenetic protein 2): ExTRI; PMID 16880529
- CCL2 (C-C motif chemokine ligand 2): ExTRI; PMID 23954399
- CCND2 (cyclin D2): ExTRI; PMID 21057542
- CD44 (CD44 molecule (IN blood group)): ExTRI; PMID 18779345, 8773576
- CDH1 (cadherin 1): ExTRI; PMID 15448698
- CYP19A1 (cytochrome P450 family 19 subfamily A member 1): ExTRI; PMID 16766568
- DLG4 (discs large MAGUK scaffold protein 4): ExTRI; PMID 15494726
- EGFR (epidermal growth factor receptor): ExTRI; PMID 11071895
- EGR2 (early growth response 2): ExTRI; PMID 8565822
- FLT1 (fms related receptor tyrosine kinase 1): ExTRI; PMID 10669633
- HBB (hemoglobin subunit beta): ExTRI; PMID 9603943
- IL2 (interleukin 2): ExTRI; PMID 8773576
- ITGAD (integrin subunit alpha D): ExTRI; PMID 15087465
- JUN (Jun proto-oncogene, AP-1 transcription factor subunit): ExTRI; PMID 22961688
- NCF2 (neutrophil cytosolic factor 2): ExTRI; PMID 17462995
- NTRK1 (neurotrophic receptor tyrosine kinase 1): ExTRI; PMID 15937222
- PDGFRA (platelet derived growth factor receptor alpha): ExTRI; PMID 22322974
- PTCH1 (patched 1): ExTRI; PMID 21177534
- RBP3 (retinol binding protein 3): ExTRI; PMID 11278819
- RUNX2 (RUNX family transcription factor 2): GEREDB; PMID 12070276, 16415564
- SLC2A4 (solute carrier family 2 member 4): ExTRI; PMID 12426306
- SLC9A2 (solute carrier family 9 member A2): ExTRI; PMID 15976391
- TNF (tumor necrosis factor): ExTRI; PMID 8773576
